Drug: Succimer (USAN/INN)
KEGG drug D00572
Also called: meso-Dimercaptosuccinic acid; Chemet (TN)

Properties:
- Formula: C4H6O4S2
- Exact mass: 181.9708
- Mol weight: 182.22

Efficacy:
- Antidote (lead), Diagnostic aid

Classification:
- USP drug classification > Electrolytes/Minerals/Metals/Vitamins > Electrolyte/Mineral/Metal Modifiers > Succimer
- Pharmacogenomic biomarkers [br08341.html] > Polymorphisms and mutations affecting drug response

Comment:
- Same as: C07598
- Product: D00572<US>

Cross-references:
- CAS: 304-55-2
- PubChem: 7847638
- LigandBox: D00572
- NIKKAJI: J193.712J
